7alpha-hydroxy-3-oxochol-4-en-24-oyl-CoA (cpd32967) in ModelSEED biochemistry

formula C45H66N7O19P3S, charge -4, mass 1134.033; SMILES C[C@H](CCC(=O)SCCNC(=O)CCNC(=O)[C@H](O)C(C)(C)COP(=O)([O-])OP(=O)([O-])OC[C@H]1O[C@@H](n2cnc3c(N)ncnc32)[C@H](O)[C@@H]1OP(=O)([O-])[O-])[C@H]1CC[C@H]2[C@@H]3[C@H](O)CC4=CC(=O)CC[C@]4(C)[C@H]3CC[C@]12C; InChIKey WTSQHJYZDLRRNB-WZRVWTAJSA-J

MetaCyc CPD-18820; ChEBI 140636

Formed in:
- NAD + 3-oxochenodeoxycholoyl-CoA <=> NADH + H+ + 7alpha-hydroxy-3-oxochol-4-en-24-oyl-CoA (rxn41945)
Consumed in:
- 7alpha-hydroxy-3-oxochol-4-en-24-oyl-CoA => H2O + 3-oxo-delta4,6-7-deoxy-chenodeoxycholoyl-CoA (rxn43831)
- Cholate + 7alpha-hydroxy-3-oxochol-4-en-24-oyl-CoA <=> Choloyl-CoA + 7alpha-hydroxy-3-oxochol-4-en-24-oate (rxn59776)